A KEGG ortholog group

## Pathways
* ABC transporters (map02010)

## Functional classification
* KEGG Orthology (KO) > Brite Hierarchies > Protein families: signaling and cellular processes > Transporters
* Transporters > ABC transporters, prokaryotic type > Mineral and organic ion transporters > Tungstate transporter

This ortholog is tungstate transport system permease protein.
KEGG ortholog K05773
Symbol: tupB, vupB

## Cross-references
* COG: COG4662
* TC: 3.A.1.6.2 3.A.1.6.4

## References
* Wanner C and Soppa J. Genetic identification of three ABC transporters as essential elements for nitrate respiration in Haloferax volcanii. Genetics 152:1417-28 (1999)
* Makdessi K et al. Tungstate Uptake by a highly specific ABC transporter in Eubacterium acidaminophilum. J Biol Chem 276:24557-64 (2001) doi:10.1074/jbc.M101293200
